Organism: Schizosaccharomyces pombe (strain 972 / ATCC 24843) (Fission yeast)

Sub-pathway: CTP from cytidine
Step 1 of 3: Putative uridine kinase C227.14, gene SPAC227.14, UniProt Q9UTC5, EC 2.7.1.48
  uridine + ATP = UMP + ADP + H(+) [RHEA:16825]
  cytidine + ATP = CMP + ADP + H(+) [RHEA:24674]
  Location: Cytoplasm. Nucleus
Step 1 of 3: Uridine kinase, gene urk1, UniProt O74427, EC 2.7.1.48
  uridine + ATP = UMP + ADP + H(+) [RHEA:16825]
  cytidine + ATP = CMP + ADP + H(+) [RHEA:24674]
  Location: Cytoplasm. Nucleus
  Function: Catalyzes the conversion of uridine into UMP and cytidine into CMP in the pyrimidine salvage pathway.

Pathway: CTP biosynthesis via salvage pathway (pyrimidine metabolism) in Schizosaccharomyces pombe (strain 972 / ATCC 24843) (Fission yeast).
